Organism: Homo sapiens

Regulation collected from pathway and interaction resources:
- EGFR (Epidermal growth factor receptor) acts on [this gene product] [CellPhoneDB, HINT, IntAct, Ramilowski2015; PMID 28988771]
- IGSF11 (Immunoglobulin superfamily member 11) acts on [this gene product] [Cellinker; PMID 32589946]

Intercellular roles and location: adhesion, cell adhesion, cell surface, cell surface ligand, extracellular, intracellular, ligand, plasma membrane, plasma membrane transmembrane, secreted, transmembrane, transmembrane predicted

Target: EPGN
Identifier: Q6UW88
Protein name: Epigen